An enzyme

## Reaction
- 3 UDP-N-acetyl-alpha-D-galactosamine + GalNAc-alpha-(1->4)-GalNAc-alpha-(1->3)-diNAcBac-PP-tritrans,heptacis-undecaprenol = 3 UDP + [GalNAc-alpha-(1->4)]4-GalNAc-alpha-(1->3)-diNAcBac-PP-tritrans,heptacis-undecaprenol

## Substrates
- UDP-N-acetyl-alpha-D-galactosamine; GalNAc-alpha-(1->4)-GalNAc-alpha-(1->3)-diNAcBac-PP-tritrans,heptacis-undecaprenol

## Products
- UDP; [GalNAc-alpha-(1->4)]4-GalNAc-alpha-(1->3)-diNAcBac-PP-tritrans,heptacis-undecaprenol

This enzyme is GalNAc-alpha-(1->4)-GalNAc-alpha-(1->3)-diNAcBac-PP-undecaprenol alpha-1,4-N-acetyl-D-galactosaminyltransferase.
EC 2.4.1.292
Class: Transferases > Glycosyltransferases > Hexosyltransferases
Systematic name: UDP-N-acetyl-alpha-D-galactosamine:GalNAc-alpha-(1->4)-GalNAc-alpha-(1->3)-diNAcBac-PP-tritrans,heptacis-undecaprenol 4-alpha-N-acetyl-D-galactosaminyltransferase
Also called: PglH

## Comment
- Isolated from Campylobacter jejuni. Part of a bacterial N-linked glycosylation pathway.

## Orthologs
- GalNAc-alpha-(1->4)-GalNAc-alpha-(1->3)-diNAcBac-PP-undecaprenol alpha-1,4-N-acetyl-D-galactosaminyltransferase (pglH, K17249)

## History
- EC 2.4.1.292 created 2012

## References
- Glover KJ et al. In vitro assembly of the undecaprenylpyrophosphate-linked heptasaccharide for prokaryotic N-linked glycosylation. Proc Natl Acad Sci U S A 102:14255-9 (2005) PMID:16186480
- Troutman JM and Imperiali B. Campylobacter jejuni PglH is a single active site processive polymerase that utilizes product inhibition to limit sequential glycosyl transfer reactions. Biochemistry 48:2807-16 (2009) PMID:19159314
- Borud B et al. Genetic and molecular analyses reveal an evolutionary trajectory for glycan synthesis in a bacterial protein glycosylation system. Proc Natl Acad Sci U S A 108:9643-8 (2011) PMID:21606362
